# CHAL
Organism: Arabidopsis thaliana

Receptors in cell-cell communication lists:
1. BASL (Protein BREAKING OF ASYMMETRY IN THE STOMATAL LINEAGE): listed by PlantPhoneDB; from STRING
2. ERECTA (LRR receptor-like serine/threonine-protein kinase ERECTA): listed by PlantPhoneDB; from literature
3. ERL1 (LRR receptor-like serine/threonine-protein kinase ERL1): listed by PlantPhoneDB; from STRING
4. ERL2 (LRR receptor-like serine/threonine-protein kinase ERL2): listed by PlantPhoneDB; from STRING
5. PIP2B: listed by PlantPhoneDB; from BIOGRID
6. PXY: listed by PlantPhoneDB; from STRING
7. TMM (Protein TOO MANY MOUTHS): listed by PlantPhoneDB; from STRING